Pcdhb4
Organism: Mus musculus

Ligands in cell-cell communication lists:
Pcdhb4: listed by CellChatDB v2, ConnectomeDB2025; PCDH signalling; cell-cell contact; PMID 35253643, 32694982, 25171406